Compound: [Enzyme]-cysteine
KEGG compound C15811

Properties:
* Formula: C4H6N2O2SR2

Reactions:
* [Enzyme]-cysteine + L-Cysteine <=> [Enzyme]-S-sulfanylcysteine + L-Alanine (R07460, EC 2.8.1.7)
* [Enzyme]-S-sulfanylcysteine + Adenylyl-[sulfur-carrier protein] + Reduced acceptor <=> AMP + Thiocarboxy-[sulfur-carrier protein] + [Enzyme]-cysteine + Acceptor (R07461, EC 2.8.1.11, 2.8.1.4)
* tRNA uridine + [Enzyme]-S-sulfanylcysteine + ATP <=> tRNA containing 2-thiouridine + [Enzyme]-cysteine + AMP + Diphosphate (R08700, EC 2.8.1.13)
* [Enzyme]-S-sulfanylcysteine + [Protein]-L-cysteine <=> [Enzyme]-cysteine + [Protein]-S-sulfanyl-L-cysteine (R11529, EC 2.8.1.7)

Pathways:
* Thiamine metabolism (map00730)
* Metabolic pathways (map01100)

Comment:
* Generic compound in reaction hierarchy

Cross-references:
* PubChem: 47205136
* ChEBI: 194810
